mercuric acetate
Mus musculus, Comparative Toxicogenomics Database, MeSH C029823

Effects on cell and tissue processes:
- mercuric acetate results in decreased smoothened signaling pathway, in 3T3 Cells (PMID 31652400)
